Isl1-Ldb1-Lhx3 complex
Mus musculus, CORUM

The Isl1-Ldb1-Lhx3 complex is required for motor neuron development.

Functions: neuron development
Purification: coimmunoprecipitation
Reference: PMID 12150931

Subunits (3):
- Ldb1 (LIM domain binding 1): LIM domain-binding protein 1
- Isl1 (ISL1 transcription factor, LIM/homeodomain): Insulin gene enhancer protein ISL-1
- Lhx3 (LIM homeobox protein 3): LIM/homeobox protein Lhx3
